Reaction: Iridotrial <=> 7-Deoxyloganate
KEGG reaction R08786

Equation
Iridotrial <=> 7-Deoxyloganate

Pathways
* Monoterpenoid biosynthesis
* Biosynthesis of secondary metabolites

Comment
* multi-step reaction
* incomplete reaction
